MNXR181602: alcohol dehydrogenase [NAD(P)+]

Reaction: neoabietadienal + H(+) + NADPH = NADP(+) + isopimara-7,15-dienol
Mass and charge balanced.
Compounds:
- neoabietadienal (MNXM165010; metacycM:CPD-8711), C20H30O, charge 0, SMILES CC(C)=C1C=C2CCC3[C@](C)(CCC[C@@]3(C)C=O)[C@H]2CC1
- H(+) (MNXM1; mnx:PROTON), H, charge 1, SMILES [H+]
- NADPH (MNXM738702; chebi:57783), C21H26N7O17P3, charge -4, SMILES NC(=O)C1=CN([C@@H]2O[C@H](COP(=O)([O-])OP(=O)([O-])OC[C@H]3O[C@@H](N4C=NC5=C4N=CN=C5N)[C@H](OP(=O)([O-])[O-])[C@@H]3O)[C@@H](O)[C@H]2O)C=CC1
- NADP(+) (MNXM5; chebi:58349), C21H25N7O17P3, charge -3, SMILES NC(=O)C1=CC=C[N+]([C@@H]2O[C@H](COP(=O)([O-])OP(=O)([O-])OC[C@H]3O[C@@H](N4C=NC5=C4N=CN=C5N)[C@H](OP(=O)([O-])[O-])[C@@H]3O)[C@@H](O)[C@H]2O)=C1
- isopimara-7,15-dienol (MNXM738434; chebi:52484), C20H32O, charge 0, SMILES C=C[C@@]1(C)CC[C@H]2C(=CC[C@H]3[C@](C)(CO)CCC[C@]23C)C1
EC numbers: 1.1.1.71 (alcohol dehydrogenase [NAD(P)(+)])

The same reaction in each source database:
- ModelSEED rxn36276 (alcohol dehydrogenase [NAD(P)+]; ALCOHOL-DEHYDROGENASE-NADP+-RXN.c.metaexp.CPD-8711_CPD-8726_NADP_NADPH; alcohol dehydrogenase [NAD(P)]; alcohol:NAD(P)+ oxidoreductase; aldehyde reductase (NADPH/NADH); retinal reductase): NADP + Isopimaradienol = NADPH + H+ + neoabietadienal
